Cadmium
Charybdis japonica, Comparative Toxicogenomics Database, MeSH D002104

Cadmium results in increased activity of protein:
- CAT (PMID 16908220)
